Curated chemical-gene interactions, Comparative Toxicogenomics Database
Organism: Gallus gallus

Effects on cell and tissue processes:
- [[Sodium Selenite results in increased abundance of Selenium] which affects amino acid metabolic process] which results in increased abundance of the compound, in Ovum (PMID 36435000)

Compound: Aspartic Acid (MeSH D001224)
